Type: protein
Organism: Homo sapiens

Curated causal relations that act on it:
- SOCS3 (Suppressor of cytokine signaling 3) destabilizes [this protein] by binding.
  Evidence (PMID 17138568; Mus musculus, BA/F3 cell): SOCS proteins can act as E3 ligases by forming a complex with Elongin B/C and Cul5/Rbx1/2.SOCS3 targets Siglec 7 for degradation
- Elongin E3-Cul-5 (complex: ELOC, ELOB, CUL5, RNF7) destabilizes [this protein] by polyubiquitination.
  Evidence (PMID 17138568; Mus musculus, BA/F3 cell): SOCS proteins can act as E3 ligases by forming a complex with Elongin B/C and Cul5/Rbx1/2.SOCS3 targets Siglec 7 for degradation

Regulated entity: SIGLEC7
Identifier: Q9Y286
Protein name: Sialic acid-binding Ig-like lectin 7